2,2-Bis(4-hydroxyphenyl)-1-propanol
KEGG compound C13631

Properties:
* Formula: C15H16O3
* Exact mass: 244.1099
* Mol weight: 244.28

Reactions:
* Bisphenol A + NADH + H+ + Oxygen <=> 2,2-Bis(4-hydroxyphenyl)-1-propanol + NAD+ + H2O (R06884, EC 1.14.13.-)
* 2,2-Bis(4-hydroxyphenyl)-1-propanol <=> 2,2-Bis(4-hydroxyphenyl)-propanoic acid (R06887)
* 2,2-Bis(4-hydroxyphenyl)-1-propanol + NADH + H+ + Oxygen <=> 2,3-Bis(4-hydroxyphenyl)-1,2-propanediol + NAD+ + H2O (R06888, EC 1.14.-.-)

Pathways:
* Bisphenol degradation (map00363)
* Microbial metabolism in diverse environments (map01120)

Cross-references:
* CAS: 142648-65-5
* PubChem: 586247
* ChEBI: 33613
* J-GLOBAL: J1.321.973G
